L-threonine(out) + L-glutamine(in) + Na(+)(out) = L-threonine(in) + L-glutamine(out) + Na(+)(in)
Rhea reaction RHEA:70879

Left side:
- L-threonine [L-threonine zwitterion] (outside): CHEBI:57926; formula C4H9NO3, charge 0; SMILES C[C@@H](O)[C@H]([NH3+])C(=O)[O-]
- L-glutamine [L-glutamine zwitterion] (inside): CHEBI:58359; formula C5H10N2O3, charge 0; SMILES NC(=O)CC[C@H]([NH3+])C(=O)[O-]
- Na(+) [sodium(1+)] (outside): CHEBI:29101; formula Na, charge 1; SMILES [Na+]
Right side:
- L-threonine [L-threonine zwitterion] (inside): CHEBI:57926; formula C4H9NO3, charge 0; SMILES C[C@@H](O)[C@H]([NH3+])C(=O)[O-]
- L-glutamine [L-glutamine zwitterion] (outside): CHEBI:58359; formula C5H10N2O3, charge 0; SMILES NC(=O)CC[C@H]([NH3+])C(=O)[O-]
- Na(+) [sodium(1+)] (inside): CHEBI:29101; formula Na, charge 1; SMILES [Na+]
Reaction SMILES (left to right): C[C@@H](O)[C@H]([NH3+])C(=O)[O-].NC(=O)CC[C@H]([NH3+])C(=O)[O-].[Na+]>>C[C@@H](O)[C@H]([NH3+])C(=O)[O-].NC(=O)CC[C@H]([NH3+])C(=O)[O-].[Na+]
Status: approved, transport across a membrane, chemically balanced.

Enzymes curated in Swiss-Prot (6 proteins, 6 organisms):
- Homo sapiens (Human): SLC1A5, Neutral amino acid transporter B(0) (Q15758; experimental; PMID:26492990)
- Bos taurus (Bovine): SLC1A5, Neutral amino acid transporter B(0) (Q95JC7; by similarity)
- Macaca fascicularis (Crab-eating macaque) (Cynomolgus monkey): SLC1A5, Neutral amino acid transporter B(0) (Q4R8W8; by similarity)
- Mus musculus (Mouse): Slc1a5, Neutral amino acid transporter B(0) (P51912; by similarity)
- Oryctolagus cuniculus (Rabbit): SLC1A5, Neutral amino acid transporter B(0) (O19105; by similarity)
- Rattus norvegicus (Rat): Slc1a5, Neutral amino acid transporter B(0) (D3ZJ25; by similarity)

Literature: PMID:26492990
